A drug group

Class:
* Anti-inflammatory
* DG01504  Nonsteroidal anti-inflammatory drug (NSAID)
* DG01906  Anti-inflammatory drug, acetic acid derivatives
* DG01899  Anti-inflammatory drug, indoleacetic acid derivative

Name of this drug group: Proglumetacin
KEGG drug group DG00750

Members:
* D08427  Proglumetacin (INN)
* D01765  Proglumetacin maleate (JAN)

Comment:
* ATC code: M01AB14
